7,12-dimethylbenz(a)anthracene-DNA adduct
Mus musculus, Comparative Toxicogenomics Database, MeSH C059444

Interactions in context:
- POR protein results in decreased abundance of 7,12-dimethylbenz(a)anthracene-DNA adduct (PMID 22595614)
